One subsystem of iIS312_Trypomastigote, a genome-scale metabolic model of Trypanosoma cruzi Dm28c: 18 reactions and 1 gene.

- CO2 [extracellular space] <-> CO2 [cytosol]. CO2 transporter via diffusion, no gene assigned.
- L-Alanine [extracellular space] <-> L-Alanine [cytosol]. Transport of Alanine via Pat4, no gene assigned.
- L-Glutamate [extracellular space] + H+ [extracellular space] -> L-Glutamate [cytosol] + H+ [cytosol]. L glutamate transport via proton symport  reversible, no gene assigned.
- H+ [extracellular space] + L-Proline [extracellular space] -> H+ [cytosol] + L-Proline [cytosol]. L proline reversible transport via proton symport, no gene assigned.
- Glycine [extracellular space] <-> Glycine [cytosol]. Glycinetransport viafacilitatediffusion, no gene assigned.
- Acetate [extracellular space] <-> Acetate [cytosol]. Acetate transporter, no gene assigned.
- H+ [extracellular space] + L-Threonine [extracellular space] -> H+ [cytosol] + L-Threonine [cytosol]. L threonine reversible transport via proton symport, no gene assigned.
- A DASH D DASH glucose c [extracellular space] -> A DASH D DASH glucose c [cytosol]. Glucosetransport(uniport), no gene assigned.
- L-Aspartate [extracellular space] + H+ [extracellular space] -> L-Aspartate [cytosol] + H+ [cytosol]. L aspartate reversible transport via proton symport, no gene assigned.
- H2O [extracellular space] <-> H2O [cytosol]. H2O transport via diffusion, no gene assigned.
- ATP C10H12N5O13P3 [cytosol] + H2O [cytosol] -> ADP C10H12N5O10P2 [cytosol] + H+ [extracellular space] + Phosphate [cytosol]. ATPase  cytosolic (EC 3.6.1.5, 3.6.3.34, 3.6.3.20, 3.6.3.53, 3.6.3.8, 3.6.3.32, 3.6.4.12, 3.6.3.48, 3.6.3.40, 3.6.3.9, 3.6.3.23, 3.6.3.22, 3.6.3.54, 3.6.3.1, 3.6.1.8, 3.6.3.29, 3.6.3.17, 3.6.3.50, 3.6.3.39, 3.6.3.19, 3.6.3.4, 3.6.3.35, 3.6.3.16, 3.6.4.4, 3.6.3.37, 3.6.4.8, 3.6.3.31, 3.6.3.6, 3.6.4.5, 3.6.3.52, 3.6.3.2, 3.6.3.14, 3.6.3.51, 3.6.3.25, 3.6.3.38, 3.6.3.33, 3.6.3.43, 3.6.4.10, 3.6.4.13, 3.6.3.3, 3.6.3.10, 3.6.3.24, 3.6.3.44, 3.6.3.15, 3.6.3.5, 3.6.1.3, 3.6.1.15, 3.6.4.2, 3.6.4.3, 3.6.3.42, 3.6.3.11, 3.6.3.28, 3.6.3.30, 3.6.4.1, 3.6.4.11, 3.6.3.47, 3.6.4.6, 3.6.3.36, 3.6.3.21, 3.6.3.12, 3.6.3.18, 3.6.3.26, 3.6.3.27, 3.6.3.7, 3.6.4.9, 3.6.4.7, 3.6.3.46, 3.6.3.41, 3.6.3.49), encoded by TCDM_05654. Closed in the default model.
- H+ [extracellular space] + Phosphate [extracellular space] <-> H+ [cytosol] + Phosphate [cytosol]. Phosphate reversible transport via symport, no gene assigned.
- H+ [extracellular space] + Succinate [extracellular space] <-> H+ [cytosol] + Succinate [cytosol]. Succinate transport via proton symport, no gene assigned.
- B DASH D DASH glucose c [extracellular space] -> B DASH D DASH glucose c [cytosol]. Glucosetransport(uniport), no gene assigned.
- ATP C10H12N5O13P3 [cytosol] + H2O [cytosol] + L-Proline [extracellular space] -> ADP C10H12N5O10P2 [cytosol] + H+ [cytosol] + Phosphate [cytosol] + L-Proline [cytosol]. L-proline transport via ABC system, no gene assigned.
- Glycerol [cytosol] <-> Glycerol [extracellular space]. Glycerol transport via channel, no gene assigned.
- Ammonium [extracellular space] <-> Ammonium [cytosol]. Ammonia reversible transport, no gene assigned.
- O2 [extracellular space] <-> O2 [cytosol]. O2 transport  diffusion, no gene assigned.

Subsystem: Transport, Extracellular